Nascent polypeptide-associated complex, BTT1-EGD2 variant
Organism: Saccharomyces cerevisiae S288C
Complex Portal accession: CPX-1307
Also called: NAC
Assembly: Heterodimer

Reversibly binds to cytoplasmic ribosomes and interacts with nascent polypeptides emerging from the ribosome to prevent them from incorrect interactions, thus controlling the early protein folding processes and preventing aggregation or degradation of newly synthesized proteins. The BTT1-EGD2 variant appears to be the less dominant form of the complex formed in vivo and has a preference for ribosomes translating mitochondrial or ribosomal proteins. By binding to the first 30-50 amino acids to be translated, the complex prevents mitochondrial precursor proteins synthesized in the cytosol from forming a basic, amphipathic helix. This enables this targeting sequence to first bind to chaperones and mitochondrial import stimulating factors and then to the outer membrane translocase complex (CPX-474) on the mitochondrial surface.

Gene Ontology: 'de novo' cotranslational protein folding (GO:0051083); unfolded protein binding (GO:0051082); nascent polypeptide-associated complex (GO:0005854)

Components:
1. EGD2 (Nascent polypeptide-associated complex subunit alpha, UniProt P38879), 1 copy
2. BTT1 (Nascent polypeptide-associated complex subunit beta-2, UniProt P40314), 1 copy

Evidence: physical interaction evidence used in manual assertion (ECO:0000353); intact:EBI-16295351
References: PMID 10219998, PMID 26618777